# C8x-C8y:*-C6a:C8x+C8y-C8x+C8y
KEGG reaction class RC00390 (atom-type changes at the reaction centre, the different atoms and the matched atoms)

[Substrate-product pairs]
  Catechol / 2,3-Dihydroxybenzoate
  Uracil / Uracil 5-carboxylate
  Anthranilate / Aniline
  Phenol / Salicylate
  3,4-Dihydroxybenzoate / 4,5-Dihydroxyphthalate
  Indole / Indole-3-carboxylate
  Hydroquinone / 2,5-Dihydroxybenzoate
  3-Hydroxybenzoate / 4-Hydroxyphthalate
  3-Hydroxyanthranilate / 2-Aminophenol
  Salicylate / 2-Hydroxyisophthalic acid
  Vanillate / 5-Carboxyvanillic acid
  Phenanthrene-4,5-dicarboxylate / Phenanthrene-4-carboxylate
  4,5-Chrysenedicarboxylate / 5-Chrysenecarboxylate
  4,5-Chrysenedicarboxylate / 4-Chrysenecarboxylate

[Reactions]
  2,3-Dihydroxybenzoate <=> Catechol + CO2 (R00821)
  Uracil 5-carboxylate <=> Uracil + CO2 (R00973)
  Anthranilate <=> Aniline + CO2 (R00990)
  4,5-Dihydroxyphthalate <=> 3,4-Dihydroxybenzoate + CO2 (R01635)
  2,5-Dihydroxybenzoate <=> Hydroquinone + CO2 (R02489)
  3-Hydroxyanthranilate <=> 2-Aminophenol + CO2 (R02669)
  4-Hydroxyphthalate <=> 3-Hydroxybenzoate + CO2 (R05375)
  2-Hydroxyisophthalic acid <=> Salicylate + CO2 (R06925)
  Phenanthrene-4,5-dicarboxylate <=> Phenanthrene-4-carboxylate + CO2 (R09164)
  4,5-Chrysenedicarboxylate <=> 4-Chrysenecarboxylate + CO2 (R09207)
  4,5-Chrysenedicarboxylate <=> 5-Chrysenecarboxylate + CO2 (R09208)
  5-Carboxyvanillic acid <=> Vanillate + CO2 (R09278)
  Indole-3-carboxylate <=> Indole + CO2 (R09488)
  Salicylate <=> Phenol + CO2 (R09539)

[Pathways]
  Tyrosine metabolism (rn00350)
  Benzoate degradation (rn00362)
  Tryptophan metabolism (rn00380)
  Polycyclic aromatic hydrocarbon degradation (rn00624)
  Naphthalene degradation (rn00626)
  Aminobenzoate degradation (rn00627)
  Metabolic pathways (rn01100)
  Microbial metabolism in diverse environments (rn01120)

[Orthologs]
  4,5-dihydroxyphthalate decarboxylase [EC:4.1.1.55] (K04102)
  2,3-dihydroxybenzoate decarboxylase [EC:4.1.1.46] (K14333)
  5-carboxyvanillate decarboxylase (K15063)
